Amrinone
Homo sapiens, Comparative Toxicogenomics Database, MeSH D000676

Interactions in context:
- Amrinone promotes the reaction [Lipopolysaccharides results in increased expression of IL1B protein] (PMID 9004165)
- Amrinone inhibits the reaction [Lipopolysaccharides results in increased expression of TNF protein] (PMID 9004165)

Effects on cell and tissue processes:
- Amrinone results in increased lipid catabolic process, in Adipose Tissue (PMID 8245724)
- Amrinone results in increased positive regulation of heart contraction, in Cardiovascular System (PMID 2521050)
- Amrinone affects regulation of blood pressure, in Cardiovascular System (PMID 9890409)
- Amrinone promotes the reaction [Dobutamine results in decreased regulation of blood pressure], in Cardiovascular System (PMID 3308346)
- Amrinone results in decreased regulation of blood pressure, in Cardiovascular System (PMID 2434789, 3731427)
- Amrinone results in decreased regulation of blood pressure, in Pulmonary Artery (PMID 3769960, 6637831)
- Amrinone results in decreased regulation of blood pressure, in Arteries (PMID 6637831)
- Amrinone results in increased regulation of blood pressure, in Arteries (PMID 9539583)
- Amrinone results in increased regulation of blood pressure, in Veins (PMID 9539583)
- Amrinone promotes the reaction [Dobutamine results in increased regulation of heart rate], in Heart (PMID 3308346)
- Amrinone results in increased regulation of heart rate, in Heart (PMID 2434789, 3731427, 3769960)
- Dobutamine promotes the reaction [Amrinone results in increased regulation of heart rate], in Heart (PMID 3731427)
- Amrinone inhibits the reaction [Phenylephrine results in increased vasoconstriction], in Hand, Veins (PMID 8626879)
- Amrinone inhibits the reaction [Potassium Chloride results in increased vasoconstriction], in Pulmonary Artery (PMID 8675527)
- Amrinone results in increased vasodilation, in Cardiovascular System (PMID 2521050, 3769960)
- Amrinone results in increased vasodilation, in Pulmonary Artery (PMID 8675527)
- Amrinone results in increased vasodilation, in Hand, Veins (PMID 8626879)
